# metR regulon

Organism: Pseudomonas aeruginosa PAO1
Source: Abasy Atlas

Activated targets (6):
- PA4223, ABC transporter ATP-binding protein: strong evidence
- pvdD (PA2399), pyoverdine synthetase D: strong evidence
- pvdH (PA2413), diaminobutyrate--2-oxoglutarate aminotransferase: strong evidence
- atuF (PA2891), geranyl-CoA carboxylase subunit alpha: strong evidence
- PA4144, hypothetical protein: strong evidence
- metH (PA1843), B12-dependent methionine synthase: strong evidence

Repressed targets (3):
- PA0848, alkyl hydroperoxide reductase: strong evidence
- PA0633, hypothetical protein: strong evidence
- ntrC (PA5125), two-component response regulator NtrC: strong evidence

Regulator gene: PA3587, transcriptional regulator MetR
